Equation: ATP + H2O = ADP + phosphate + H(+)
Participants:
- ATP [ATP(4−)]: CHEBI:30616; formula C10H12N5O13P3, charge -4; SMILES Nc1ncnc2c1ncn2[C@@H]1O[C@H](COP(=O)([O-])OP(=O)([O-])OP(=O)([O-])[O-])[C@@H](O)[C@H]1O
- H2O [water]: CHEBI:15377; formula H2O, charge 0; SMILES O
- ADP [ADP(3−)]: CHEBI:456216; formula C10H12N5O10P2, charge -3; SMILES Nc1ncnc2c1ncn2[C@@H]1O[C@H](COP(=O)([O-])OP(=O)([O-])[O-])[C@@H](O)[C@H]1O
- phosphate [hydrogenphosphate]: CHEBI:43474; formula HO4P, charge -2; SMILES O=P([O-])([O-])O
- H(+) [hydron]: CHEBI:15378; formula H, charge 1; SMILES [H+]
Reaction SMILES (left to right): NC1=NC=NC2=C1N=CN2[C@@H]1O[C@H](COP(=O)([O-])OP(=O)([O-])OP(=O)([O-])[O-])[C@@H](O)[C@H]1O.[H]O[H]>>NC1=NC=NC2=C1N=CN2[C@@H]1O[C@H](COP(=O)([O-])OP(=O)([O-])[O-])[C@@H](O)[C@H]1O.O=P([O-])([O-])O.[H+]
Status: approved, chemically balanced.
Specific form of: a ribonucleoside 5'-triphosphate + H2O = a ribonucleoside 5'-diphosphate + phosphate + H(+) (RHEA:23680)

- Mus spretus (Western Mediterranean mouse) (Mus musculus spretus): Rtel1 (Q6H1L8; by sequence model)
- Mustela putorius furo (European domestic ferret) (Mustela furo): CFTR (Q07E16; physiological direction left-to-right; by similarity)
- Mycobacterium avium (strain 104): ruvB (A0QIB7; by sequence model)
- Mycobacterium bovis (strain ATCC BAA-935 / AF2122/97): uvrD1 (P0A5A4); ctpB (P59947); dnaB (P59966; by similarity); ctpF (P63688); ctpG (P63690); dinG (P64315; by similarity); uvrD2 (P64321); recG (P64323; by similarity); mfd (P64327; by sequence model); rho (P66029; by sequence model); ruvB (P66754; by sequence model); ruvX (P67488; by similarity)
- Mycobacterium bovis (strain BCG / Pasteur 1173P2): ruvX (A1KLQ2; by similarity); ruvB (A1KLU0; by sequence model)
- Mycobacterium bovis (strain BCG / Tokyo 172 / ATCC 35737 / TMC 1019): ruvX (C1AF23; by similarity); ruvB (C1AF61; by sequence model)
- Mycobacterium intracellulare: dnaB (Q9F5P4; by similarity)
- Mycobacterium leprae (strain Br4923): ruvB (B8ZUI2; by sequence model)
- Mycobacterium leprae (strain TN): ctpI (O53114); recG (O69460; by similarity); ruvB (P40833; by sequence model); rho (P45835; by sequence model); dnaB (P46394; by similarity); ctpB (P46840); uvrD2 (P53528); uvrD (Q9CD72)
- Mycobacterium marinum (strain ATCC BAA-535 / M): ruvB (B2HN63; by sequence model)
- Mycobacterium sp. (strain JLS): ruvB (A3PYW5; by sequence model)
- Mycobacterium sp. (strain KMS): ruvB (A1UFA4; by sequence model)
- Mycobacterium sp. (strain MCS): ruvB (Q1B9Q9; by sequence model)
- Mycobacterium tuberculosis (strain ATCC 25177 / H37Ra): dinG (A5U229; curator inference; PMID:25059658); ruvX (A5U5Q4; by similarity); ruvB (A5U5U2; by sequence model)
- Mycobacterium tuberculosis (strain CDC 1551 / Oshkosh): ruvX (P9WGV6; by similarity); ruvB (P9WGW0; by sequence model); deaD (P9WH04; by sequence model); rho (P9WHF2; by sequence model); recD (P9WHJ0; by sequence model); uvrD2 (P9WMP8); uvrD1 (P9WMQ0); recB (P9WMQ2; by sequence model); mfd (P9WMQ4; by sequence model); recG (P9WMQ6; by similarity); dnaB (P9WMR2; by similarity); dinG (P9WMR4; by similarity); ctpI (P9WPS4); ctpG (P9WPS6); ctpF (P9WPS8); ctpJ (P9WPT6); ctpB (P9WPT8); ettA (P9WQK2; by sequence model)
- Mycobacterium ulcerans (strain Agy99): ruvB (A0PPD3; by sequence model)
- Mycolicibacterium gilvum (strain PYR-GCK) (Mycobacterium gilvum (strain PYR-GCK)): ruvB (A4TBQ5; by sequence model)
- Mycolicibacterium paratuberculosis (strain ATCC BAA-968 / K-10) (Mycobacterium paratuberculosis): ruvB (P61535; by sequence model); ruvX (Q741L2; by similarity)
- Mycolicibacterium vanbaalenii (strain DSM 7251 / JCM 13017 / BCRC 16820 / KCTC 9966 / NRRL B-24157 / PYR-1) (Mycobacterium vanbaalenii): ruvB (A1T884; by sequence model)
- Mycoplasma capricolum subsp. capricolum (strain California kid / ATCC 27343 / NCTC 10154): pcrA (P45612; by similarity)
- Mycoplasmopsis pulmonis (strain UAB CTIP) (Mycoplasma pulmonis): ruvB (Q98PR1; by sequence model)
- Mycoplasmopsis synoviae (strain 53) (Mycoplasma synoviae): ruvB (Q4A6N6; by sequence model)
- Mycosarcoma maydis (Corn smut fungus) (Ustilago maydis): BIP1 (A0A0D1CD96; by similarity); TEF3 (A0A0D1CLQ4; by similarity); DBP7 (Q4P0Y5); RVB1 (Q4P112); FAL1 (Q4P184); SWR1 (Q4P328; by similarity); TIF1 (Q4P331); RRP3 (Q4P3U9; by similarity); DBP10 (Q4P3W3); DBP4 (Q4P5U4); HAS1 (Q4P6N0); RVB2 (Q4P6N7); DED1 (Q4P733); DBP9 (Q4P7M1); DBP5 (Q4P7Z8); SPB4 (Q4P9E5; by similarity); DRS1 (Q4P9P3); DBP3 (Q4PDT1); DBP8 (Q4PEX7); PRP5 (Q4PFD9); RAD5 (Q4PGG5; physiological direction left-to-right; by similarity); INO80 (Q4PGL2; by similarity); DBP2 (Q4PHU9); RAD51 (Q99133; physiological direction left-to-right; by similarity)
- Myxococcus xanthus: mfd (O52236; by sequence model)
- Myxococcus xanthus (strain DK1622): ruvB (Q1D2J8; by sequence model)
- Myxoma virus (strain Lausanne) (MYXV): OPG084 (Q9Q8Q2; by similarity)
- Naegleria fowleri (Brain eating amoeba): (P27131; by similarity); (P27132; by similarity)
- Naegleria pringsheimi (Amoeba): ACT1 (Q9NJV4; by similarity)
- Nakaseomyces delphensis (Yeast) (Kluyveromyces delphensis): SSB1 (Q707W3; by similarity)
- Narcissus mosaic virus (NMV): (P15095)
- Natranaerobius thermophilus (strain ATCC BAA-1301 / DSM 18059 / JW/NM-WN-LF): addA (B2A610; by sequence model)
- Natronomonas pharaonis (strain ATCC 35678 / DSM 2160 / CIP 103997 / JCM 8858 / NBRC 14720 / NCIMB 2260 / Gabara) (Halobacterium pharaonis): adk2 (Q3IRT0; by sequence model); hel308 (Q3IU46; by sequence model)
- Ndumu virus (NDUV): (H6SU00; by similarity)
- Neisseria gonorrhoeae: rho (Q06447; by sequence model)
- Neisseria gonorrhoeae (strain NCCP11945): ruvB (B4RLV8; by sequence model)
- Neisseria meningitidis serogroup A / serotype 4A (strain DSM 15465 / Z2491): ruvB (Q9JUB0; by sequence model)
- Neisseria meningitidis serogroup B (strain ATCC BAA-335 / MC58): ruvB (Q9JZ86; by sequence model)
- Neisseria meningitidis serogroup C (strain 053442): ruvB (A9LZC3; by sequence model)
- Neisseria meningitidis serogroup C / serotype 2a (strain ATCC 700532 / DSM 15464 / FAM18): ruvB (A1KU52; by sequence model)
- Nicotiana plumbaginifolia (Leadwort-leaved tobacco) (Tex-Mex tobacco): (P41379); (P41380)
- Nicotiana sylvestris (Wood tobacco) (South American tobacco): (P46942)
- Nicotiana tabacum (Common tobacco): (P41381); (P41382); (P93371; by similarity); (P93372; by similarity); (P93373; by similarity); (P93374; by similarity); (P93375; by similarity); (P93376; by similarity); (Q05214; by similarity); (Q40465); (Q40466); (Q40467); (Q40468); (Q40469); (Q40470); (Q40471)
- Nitratidesulfovibrio vulgaris (strain ATCC 29579 / DSM 644 / CCUG 34227 / NCIMB 8303 / VKM B-1760 / Hildenborough) (Desulfovibrio vulgaris): ruvB (P61531; by sequence model)
- Nitratidesulfovibrio vulgaris (strain DP4) (Desulfovibrio vulgaris): ruvB (A1VC44; by sequence model)
- Nitratiruptor sp. (strain SB155-2): ruvB (A6Q1X7; by sequence model)
- Nitrobacter hamburgensis (strain DSM 10229 / NCIMB 13809 / X14): ruvB (Q1QHP7; by sequence model)
- Nitrobacter winogradskyi (strain ATCC 25391 / DSM 10237 / CIP 104748 / NCIMB 11846 / Nb-255): ruvB (Q3SP14; by sequence model)
- Nitrosococcus oceani (strain ATCC 19707 / BCRC 17464 / JCM 30415 / NCIMB 11848 / C-107): ruvB (Q3JES3; by sequence model)
- Nitrosomonas europaea (strain ATCC 19718 / CIP 103999 / KCTC 2705 / NBRC 14298): ruvB (Q82XP4; by sequence model)
- Nitrosomonas eutropha (strain DSM 101675 / C91 / Nm57): ruvB (Q0AJA3; by sequence model)
- Nitrosospira multiformis (strain ATCC 25196 / NCIMB 11849 / C 71): ruvB (Q2Y5G5; by sequence model)
- Nocardia farcinica (strain IFM 10152): ruvB (Q5YTE8; by sequence model)
- Nocardioides sp. (strain ATCC BAA-499 / JS614): ruvB (A1SJA7; by sequence model)
- Nomascus leucogenys (Northern white-cheeked gibbon) (Hylobates leucogenys): CFTR (Q07DX5; physiological direction left-to-right; by similarity)
- Nostoc punctiforme (strain ATCC 29133 / PCC 73102): ruvB (B2ITR9; by sequence model)
- Nostoc sp. (strain PCC 7120 / SAG 25.82 / UTEX 2576): ruvB (Q8YT32; by sequence model); kaiC (Q8YT40; by sequence model); dnaB (Q8YZA1; by similarity)
- Notamacropus eugenii (Tammar wallaby) (Macropus eugenii): ATRX (P82798; by similarity); ATRY (P83946; by similarity)
- Novosphingobium aromaticivorans (strain ATCC 700278 / DSM 12444 / CCUG 56034 / CIP 105152 / NBRC 16084 / F199): ruvB (Q2GBA2; by sequence model)
- Nudaurelia capensis beta virus (isolate Pine emperor moth/South Africa) (NbetaV): (Q9YRB3)
- O'nyong-nyong virus (strain Gulu) (ONNV): (P13886; by similarity)
- O'nyong-nyong virus (strain Igbo Ora) (ONNV) (Igbo Ora virus): (O90370; by similarity)
- O'nyong-nyong virus (strain SG650) (ONNV): (O90368; by similarity)
- Oceanobacillus iheyensis (strain DSM 14371 / CIP 107618 / JCM 11309 / KCTC 3954 / HTE831): ruvB (Q8EPQ6; by sequence model); addA (Q8ERW5; by sequence model)
- Odocoileus virginianus papillomavirus 1 (DPV) (Deer papillomavirus): E1 (P03117; by sequence model)
- Odontoglossum ringspot virus (isolate Korean Cy) (ORSV-Cy): (P89659)
- Odontoglossum ringspot virus (isolate Singapore 1) (ORSV): (Q84133)
- Oenococcus oeni (strain ATCC BAA-331 / PSU-1): ruvB (Q04GA1; by sequence model); addA (Q04GY7; by sequence model)
- Ogataea parapolymorpha (strain ATCC 26012 / BCRC 20466 / JCM 22074 / NRRL Y-7560 / DL-1) (Yeast) (Hansenula polymorpha): ACT (O74258; by similarity)
- Oleidesulfovibrio alaskensis (strain ATCC BAA-1058 / DSM 17464 / G20) (Desulfovibrio alaskensis): ruvB (Q30YX7; by sequence model)
- Omsk hemorrhagic fever virus (OHFV): (Q7T6D2; by similarity)
- Onchocerca volvulus: act-1a (P30162; by similarity); act-2b (P30163; by similarity)
- Oreochromis mossambicus (Mozambique tilapia) (Tilapia mossambica): actb (P68143; by similarity); acta1 (P68264; by similarity)
- Orgyia pseudotsugata multicapsid polyhedrosis virus (OpMNPV): P143 (Q83950)
- Orientia tsutsugamushi (strain Boryong) (Rickettsia tsutsugamushi): ruvB (A5CEJ6; by sequence model)
- Orientia tsutsugamushi (strain Ikeda) (Rickettsia tsutsugamushi): ruvB (B3CRA8; by sequence model)
- Ornithorhynchus anatinus (Duckbill platypus): CFTR (Q07DZ6; physiological direction left-to-right; by similarity)
- Oryctolagus cuniculus (Rabbit): HSP90B1 (O18750; physiological direction left-to-right; by similarity); RAD51 (O77507; physiological direction left-to-right; by similarity); CCT6 (O77622; by similarity); EIF4A1 (P29562); ACTB (P29751; by similarity); HSP90AA1 (P30946; by similarity); ACTA2 (P62740; by similarity); ACTA1 (P68135; by similarity); CFTR (Q00554; physiological direction left-to-right; by similarity); HLTF (Q95216; physiological direction left-to-right; by similarity); AK6 (Q9TTU2; by sequence model)
- Oryzias latipes (Japanese rice fish) (Japanese killifish): actb (P79818; by similarity); acta1 (Q98972; by similarity)
- Otolemur garnettii (Small-eared galago) (Garnett's greater bushbaby): CFTR (Q2QLH0; physiological direction left-to-right; by similarity)
- Ovis aries (Sheep): ACTB (P60713; by similarity); CFTR (Q00555; physiological direction left-to-right; by similarity)
- Oxybasis rubra (Red goosefoot) (Chenopodium rubrum): (Q39596; by similarity)
- Oxytricha fallax: (P02583; by similarity); (P53503; by similarity)
- Oxytricha trifallax (Sterkiella histriomuscorum): (P53468; by similarity); (P53469; by similarity)
- Pacific salmon nidovirus (PsNV): rep (A0AAE6IRP8; by similarity)
- Paenarthrobacter aurescens (strain TC1): ruvB (A1R724; by sequence model)
- Paleosuchus palpebrosus (Cuvier's smooth-fronted caiman) (Dwarf caiman): TCP1 (Q9W790; by similarity)
- Pan troglodytes (Chimpanzee): DDX5 (A5A6J2); EIF4A1 (A5A6N4); DDX39B (P60024; by similarity); CFTR (Q2QLE5; physiological direction left-to-right; by similarity); ACTB (Q5R1X3; by similarity); DDX3Y (Q6GVM6); ATRX (Q7YQM4; by similarity); DHX16 (Q7YR39)
- Papaya mosaic potexvirus (PMV): (P20951)
- Papio anubis (Olive baboon): CFTR (Q9TSP5; physiological direction left-to-right; by similarity)
- Parabacteroides distasonis (strain ATCC 8503 / DSM 20701 / CIP 104284 / JCM 5825 / NCTC 11152): ruvB (A6LG11; by sequence model)
- Paraburkholderia phytofirmans (strain DSM 17436 / LMG 22146 / PsJN) (Burkholderia phytofirmans): ruvB (B2SYK2; by sequence model)
- Paraburkholderia xenovorans (strain LB400): ruvB (Q13UC0; by sequence model)
- Paracidovorax citrulli (strain AAC00-1) (Acidovorax citrulli): ruvB (A1TUY9; by sequence model)
- Paracoccus denitrificans (strain Pd 1222): ruvB (A1AZW1; by sequence model)
- Parafrankia sp. (strain EAN1pec): ruvB (A8KZE6; by sequence model)
- Parastagonospora nodorum (strain SN15 / ATCC MYA-4574 / FGSC 10173) (Glume blotch fungus) (Phaeosphaeria nodorum): SUB2 (Q0TXZ2); MRH4 (Q0U397); KU70 (Q0U5F2); MAK5 (Q0U6X2); DHH1 (Q0U7S9); KU80 (Q0U8L4); DBP8 (Q0U8V9); FAL1 (Q0UAT0); DBP5 (Q0UCB9); MSS116 (Q0UG00); INO80 (Q0UG82; by similarity); DBP7 (Q0UHM7); RRP3 (Q0UK12; by similarity); DBP10 (Q0UMB6); DBP4 (Q0UMB9); PRP5 (Q0UN57); SPB4 (Q0UP45; by similarity); HAS1 (Q0UR48); TIF1 (Q0UU86); DED1 (Q0UWA6); PRP28 (Q0UWC8); DBP3 (Q0UY62); DBP9 (Q0UZ59); DRS1 (Q0V1Z7)
- Parasynechococcus marenigrum (strain WH8102): kaiC (Q7U8R3; by sequence model); ruvB (Q7U9W7; by sequence model)
- Parathermosynechococcus lividus (Thermostichus lividus): kaiC (Q8GGL1; by sequence model)
- Parvibaculum lavamentivorans (strain DS-1 / DSM 13023 / NCIMB 13966): ruvB (A7HUZ8; by sequence model)
- Parvovirus LuIII: NS1 (P36311; by similarity)
- Pasteurella multocida (strain Pm70): ruvB (P57892; by sequence model); rhlB (Q9CJS1; by sequence model); recQ (Q9CL21; by similarity); recG (Q9CMB4; by similarity); dnaB (Q9CNL6; by similarity)
- Peanut clump virus (isolate 87/TGTA2) (PCV): (Q08317; by similarity); rep (Q84687)
- Pectobacterium atrosepticum (strain SCRI 1043 / ATCC BAA-672) (Erwinia carotovora subsp. atroseptica): rhlB (Q6CZD9; by sequence model); ruvB (Q6D4A2; by sequence model); ravA (Q6DB93; by sequence model)
- Pectobacterium carotovorum subsp. carotovorum (strain PC1): ruvB (C6DFF2; by sequence model); rhlB (C6DHF5; by sequence model); ravA (C6DJF8; by sequence model)
- Pediococcus pentosaceus (strain ATCC 25745 / CCUG 21536 / LMG 10740 / 183-1w): addA (Q03D71; by sequence model); ruvB (Q03ER0; by sequence model)
- Pelobacter propionicus (strain DSM 2379 / NBRC 103807 / OttBd1): ruvB (A1ARF8; by sequence model)
- Pelodictyon phaeoclathratiforme (strain DSM 5477 / BU-1): ruvB (B4SDZ7; by sequence model)
- Pelophylax lessonae (Pool frog) (Rana lessonae): ddx4 (Q3MSQ8; by similarity); actg1 (Q5JAK2; by similarity)
- Pelotomaculum thermopropionicum (strain DSM 13744 / JCM 10971 / SI): addA (A5D1P3; by sequence model); ruvB (A5D3G1; by sequence model)
- Penaeus vannamei (Whiteleg shrimp) (Litopenaeus vannamei): vasa (Q4JG17; by similarity)
- Penicillium chrysogenum (Penicillium notatum): pex6 (Q9HG03; physiological direction left-to-right; by similarity); ACT (Q9URS0; by similarity)
- Pepper mild mottle virus (strain Japan) (PMMV-J): (P89657)
- Pepper mild mottle virus (strain Spain) (PMMV-S): (P29098)
- Phaffia rhodozyma (Yeast) (Xanthophyllomyces dendrorhous): (P53689; by similarity)
- Phenylobacterium zucineum (strain HLK1): ruvB (B4R9Z2; by sequence model)
- Phocaeicola vulgatus (strain ATCC 8482 / DSM 1447 / JCM 5826 / CCUG 4940 / NBRC 14291 / NCTC 11154) (Bacteroides vulgatus): ruvB (A6KZW5; by sequence model)
- Photobacterium profundum (strain SS9): dinG (P29741; by sequence model); rhlB (Q6LLL5; by sequence model); ruvB (Q6LT48; by sequence model)
- Photorhabdus laumondii subsp. laumondii (strain DSM 15139 / CIP 105565 / TT01) (Photorhabdus luminescens subsp. laumondii): rhlB (Q7MYL2; by sequence model); ruvB (Q7N547; by sequence model); ravA (Q7NA81; by sequence model)
- Phytophthora infestans (Potato late blight agent) (Botrytis infestans): ACTA (P22131; by similarity); ACTB (P22132; by similarity)
- Phytophthora megasperma (Potato pink rot fungus): (P13363; by similarity)
- Phytoplasma mali (strain AT): ruvB (B3R0J0; by sequence model)
- Pichia angusta (Yeast) (Hansenula polymorpha): BiP (Q9HG01; by similarity); PEX6 (Q9UVU5; physiological direction left-to-right; by similarity)
- Picosynechococcus sp. (strain ATCC 27264 / PCC 7002 / PR-6) (Agmenellum quadruplicatum): ruvB (B1XMA0; by sequence model); kaiC (Q6L8L5; by sequence model)
- Pigeon circovirus (PiCV) (Columbid circovirus): rep (Q9IG45)
- Pinus contorta (Shore pine) (Lodgepole pine): (P24902; by similarity)
- Pisaster ochraceus (Ochre sea star) (Asterias ochracea): (P12716; by similarity); (P12717; by similarity)
- Pisum sativum (Garden pea) (Lathyrus oleraceus): (P30164; by similarity); (P30165; by similarity); (P46258; by similarity)
- Placopecten magellanicus (Sea scallop): (Q26065; by similarity)
- Planorbella trivolvis (Marsh rams-horn) (Helisoma trivolvis): (Q964D9; by similarity)
- Plantago asiatica mosaic potexvirus (P1AMV): (Q07518)
- Plasmodium falciparum: BIP (P12794; by similarity); (Q04956)
- Plasmodium falciparum (isolate FCBR / Columbia): MyoA (Q9UAR6; by similarity)
- Plasmodium falciparum (isolate HB3): ACT1 (P86287; by similarity); ACT2 (P86288; by similarity)
- Plasmodium falciparum (isolate NF54): ACT1 (P10988; by similarity); ACT2 (P14883; by similarity); BIP (Q05866; by similarity)
- Plasmodium yoelii yoelii: ACT1 (Q7RME1; by similarity); ACT2 (Q7RPB4; by similarity); MyoA (Q7RQ71; by similarity)
- Plecturocebus moloch (Dusky titi monkey) (Callicebus moloch): CFTR (Q2QLB4; physiological direction left-to-right; by similarity)
- Pneumocystis carinii: TEF3 (P29551; by similarity); (P43239; by similarity)
- Podocoryna carnea (Hydrozoan): ACTIA (P41112; by similarity); ACT3 (P41113; by similarity)
- Polaromonas naphthalenivorans (strain CJ2): ruvB (A1VJK5; by sequence model)
- Polaromonas sp. (strain JS666 / ATCC BAA-500): ruvB (Q124Q6; by sequence model)
- Pongo abelii (Sumatran orangutan) (Pongo pygmaeus abelii): CFTR (Q2IBE4; physiological direction left-to-right; by similarity); CCT3 (Q5NVF9; by similarity); DDX1 (Q5NVJ8; physiological direction left-to-right; by similarity); HSPA8 (Q5NVM9; by similarity); NSF (Q5R410); KIF3A (Q5R4H3; by similarity); DDX5 (Q5R4I9); HSPA5 (Q5R4P0; by similarity); EIF4A2 (Q5R4X1); HSPA9 (Q5R511; physiological direction left-to-right; by similarity); CCT7 (Q5R5C8; by similarity); EIF4A1 (Q5R5F5); DHX30 (Q5R607; by similarity); CCT4 (Q5R637; by similarity); VPS4B (Q5R658); DDX46 (Q5R6D8); HSP90B1 (Q5R6F7; physiological direction left-to-right; by similarity); ACTB (Q5R6G0; by similarity); YTHDC2 (Q5R746; by similarity); DDX42 (Q5R7D1; by similarity); CLPX (Q5R7N3; physiological direction left-to-right; by similarity); DHX40 (Q5R864); DHX9 (Q5R874; by similarity); MCM3 (Q5R8G6; physiological direction left-to-right; by similarity); ACTA1 (Q5R9Q5; by similarity); ERCC3 (Q5RA62; by similarity); CCT8 (Q5RAP1; by similarity); DHX15 (Q5RAZ4; by similarity); G3BP1 (Q5RB87; by similarity); DHX35 (Q5RBD4); DDX23 (Q5RC67; by similarity); CCT6 (Q5RCD2; by similarity); DDX24 (Q5RDL2); ATAD2 (Q5RDX4); RTEL1 (Q5RE34; by sequence model); DDX39B (Q5RE47; by similarity); CCT5 (Q5RF02; by similarity); DDX3Y (Q5RF43); RECQL (Q5RF63; physiological direction left-to-right; by similarity); DDX6 (Q5RFQ5; by similarity)
- Pongo pygmaeus (Bornean orangutan): ATRX (Q7YQM3; by similarity)
- Porcine circovirus 1 (PCV1): Rep (Q805H4)
- Porcine circovirus 2 (PCV2): Rep (Q8BB16)
- Porcine epidemic diarrhea virus (strain CV777) (PEDV): rep (P0C6Y4)
- Porcine parvovirus (strain Kresse) (PPV): NS1 (P52502; by similarity)
- Porcine parvovirus (strain NADL-2) (PPV): NS1 (P18547; by similarity)
- Porcine reproductive and respiratory syndrome virus (PRRSV): (A6YQT5)
- Porcine reproductive and respiratory syndrome virus (isolate Pig/United States/SD 01-08/2001) (PRRSV): (A0MD28; by similarity)
- Porcine reproductive and respiratory syndrome virus (strain 16244B) (PRRSV): rep (Q9YN02; by similarity)
- Porcine reproductive and respiratory syndrome virus (strain HB-1) (PRRSV): rep (Q8B912; by similarity)
- Porcine reproductive and respiratory syndrome virus (strain Lelystad) (PRRSV): rep (Q04561)
- Porcine reproductive and respiratory syndrome virus (strain VR-2332) (PRRSV): rep (Q9WJB2; by similarity)
- Porcine transmissible gastroenteritis coronavirus (strain Purdue) (TGEV): rep (P0C6Y5)
- Porphyra purpurea (Red seaweed) (Ulva purpurea): dnaB (P51333; by similarity)
- Porphyromonas gingivalis (strain ATCC BAA-308 / W83): ruvB (Q7MWU9; by sequence model)
- Potato mop-top virus (isolate Potato/Sweden/Sw) (PMTV): (Q9IV54; by similarity); rep (Q9QBU0)
- Potato virus M (strain Russian) (PVM): ORF1 (P17965)
- Potato virus S (strain Peruvian): (P22657)
- Potato virus X (PVX): (P09395)
- Potato virus X (strain CP) (PVX): (P22591)
- Potato virus X (strain HB) (PVX): (Q07630)
- Potato virus X (strain X3) (PVX): (P17779)
- Primate bocaparvovirus 1 (strain Human bocavirus 1 type 1) (HBoV1) (Human bocavirus type 1): NS1 (D0EZM8; by similarity)
- Procambarus clarkii (Red swamp crayfish) (Cambarus clarkii): (P45521; by similarity)
- Prochlorococcus marinus (strain AS9601): ruvB (A2BTJ7; by sequence model)
- Prochlorococcus marinus (strain MIT 9215): ruvB (A8G7C1; by sequence model)
- Prochlorococcus marinus (strain MIT 9301): ruvB (A3PFA5; by sequence model)
- Prochlorococcus marinus (strain MIT 9303): ruvB (A2C638; by sequence model)
- Prochlorococcus marinus (strain MIT 9312): ruvB (Q318C6; by sequence model)
- Prochlorococcus marinus (strain MIT 9313): kaiC (Q7V5W7; by sequence model); ruvB (Q7V910; by sequence model)
- Prochlorococcus marinus (strain MIT 9515): ruvB (A2BZ00; by sequence model)
- Prochlorococcus marinus (strain NATL1A): ruvB (A2C563; by sequence model)
- Prochlorococcus marinus (strain NATL2A): ruvB (Q46IJ6; by sequence model)
- Prochlorococcus marinus (strain SARG / CCMP1375 / SS120): ruvB (Q7V9Q4; by sequence model); kaiC (Q7VAN5; by sequence model)
- Prochlorococcus marinus subsp. pastoris (strain CCMP1986 / NIES-2087 / MED4): ruvB (Q7UZP3; by sequence model); kaiC (Q7V0C4; by sequence model)
- Prosthecochloris aestuarii (strain DSM 271 / SK 413): ruvB (B4S5I1; by sequence model)
- Proteus mirabilis (strain HI4320): ruvB (B4ETP8; by sequence model); rhlB (B4F1V3; by sequence model)
- Protochlamydia amoebophila (strain UWE25): ruvB (Q6MC67; by sequence model)
- Pseudarthrobacter chlorophenolicus (strain ATCC 700700 / DSM 12829 / CIP 107037 / JCM 12360 / KCTC 9906 / NCIMB 13794 / A6) (Arthrobacter chlorophenolicus): ruvB (B8H9D6; by sequence model)
- Pseudoalteromonas atlantica (strain T6c / ATCC BAA-1087): rhlB (Q15N18; by sequence model); ruvB (Q15RN6; by sequence model)
- Pseudoalteromonas translucida (strain TAC 125): ruvB (Q3IIJ2; by sequence model)
- Pseudomonas aeruginosa (strain ATCC 15692 / DSM 22644 / CIP 104116 / JCM 14847 / LMG 12228 / 1C / PRS 101 / PAO1): ruvB (Q51426; by sequence model); rho (Q9HTV1; by sequence model); rhlB (Q9HXE5; by sequence model)
- Pseudomonas aeruginosa (strain LESB58): rhlB (B7UUT0; by sequence model); ruvB (B7UXW5; by sequence model)
- Pseudomonas aeruginosa (strain UCBPP-PA14): ruvB (Q02IC9; by sequence model); rhlB (Q02S21; by sequence model)
- Pseudomonas entomophila (strain DSM 28517 / CCUG 61470 / CECT 7985 / L48): ruvB (Q1I6E9; by sequence model)
- Pseudomonas fluorescens (strain ATCC BAA-477 / NRRL B-23932 / Pf-5): ruvB (Q4K7D9; by sequence model)
- Pseudomonas fluorescens (strain Pf0-1): ruvB (Q3K7W0; by sequence model)
- Pseudomonas fluorescens (strain SBW25): ruvB (C3JYS7; by sequence model)
- Pseudomonas fluorescens biotype C: rho (P52155; by sequence model)
- Pseudomonas paraeruginosa (strain DSM 24068 / PA7) (Pseudomonas aeruginosa (strain PA7)): ruvB (A6VA05; by sequence model)
- Pseudomonas putida (strain ATCC 700007 / DSM 6899 / JCM 31910 / BCRC 17059 / LMG 24140 / F1): ruvB (A5VZU7; by sequence model)
- Pseudomonas putida (strain GB-1): ruvB (B0KTJ2; by sequence model)
- Pseudomonas putida (strain W619): ruvB (B1JD70; by sequence model)
- Pseudomonas savastanoi pv. phaseolicola (strain 1448A / Race 6) (Pseudomonas syringae pv. phaseolicola (strain 1448A / Race 6)): ruvB (Q48FC5; by sequence model)
- Pseudomonas syringae pv. syringae (strain B728a): ruvB (Q4ZWL1; by sequence model)
- Pseudomonas syringae pv. tomato (strain ATCC BAA-871 / DC3000): ruvB (Q87Y35; by sequence model); rhlB (Q887N8; by sequence model)
- Pseudothermotoga lettingae (strain ATCC BAA-301 / DSM 14385 / NBRC 107922 / TMO) (Thermotoga lettingae): ruvB (A8F5R0; by sequence model)
- Pseudotsuga menziesii (Douglas-fir) (Abies menziesii): (P85911; by similarity)
- Psychrobacter arcticus (strain DSM 17307 / VKM B-2377 / 273-4): ruvB (Q4FTT9; by sequence model)
- Psychrobacter cryohalolentis (strain ATCC BAA-1226 / DSM 17306 / VKM B-2378 / K5): ruvB (Q1QCY5; by sequence model)
- Psychromonas ingrahamii (strain DSM 17664 / CCUG 51855 / 37): ruvB (A1SSV6; by sequence model); rhlB (A1SZG4; by sequence model)
- Puccinia graminis (Black stem rust fungus): (P50138; by similarity)
- Pygmy chimpanzee papillomavirus type 1 (PCPV-1): E1 (Q02262; by sequence model)
- Pygmy chimpanzee papillomavirus type 1C (PCPV-1C): E1 (P81174; by sequence model)
- Pyricularia oryzae (strain 70-15 / ATCC MYA-4617 / FGSC 8958) (Rice blast fungus) (Magnaporthe oryzae): DBP2 (A4QSS5); MRH4 (A4QTC6); DBP9 (A4QTR1); FAL1 (A4QU31); TIF1 (A4QVP2); DBP7 (A4QX49); DRS1 (A4QYM6); INO80 (A4R227; by similarity); DBP10 (A4R5B8); DHH1 (A4R715); HAS1 (A4R8B5); DBP8 (A4R8G3); SUB2 (A4RBS3); MAK5 (A4REU9); RRP3 (A4RGD1; by similarity); DBP4 (A4RGU2); DED1 (A4RHF1); DBP5 (A4RIF1); PRP28 (A4RK80); ROK1 (A4RMV8); MPH1 (A4RN08; by similarity); PRP5 (A4RN46); SSB1 (G4NAY4; by similarity)
- Pyrobaculum aerophilum (strain ATCC 51768 / DSM 7523 / JCM 9630 / CIP 104966 / NBRC 100827 / IM2): PAE2972 (Q8ZU30; by sequence model); rgy (Q8ZXT5; by sequence model)
- Pyrococcus horikoshii (strain ATCC 700860 / DSM 12428 / JCM 9974 / NBRC 100139 / OT-3): pan (O57940; physiological direction left-to-right; by sequence model); rgy (O58530; by sequence model); PH1255 (O58998; by sequence model); hel308 (O59025; by sequence model)
- Pyropia yezoensis (Susabi-nori) (Porphyra yezoensis): dnaB (Q1XDF3; by similarity)
- Rabbit fibroma virus (strain Kasza) (RFV) (Shope fibroma virus (strain Kasza)): OPG084 (Q9Q927; by similarity)
- Ralstonia nicotianae (strain ATCC BAA-1114 / GMI1000) (Ralstonia solanacearum): ruvB (Q8Y236; by sequence model)
- Ralstonia pickettii (strain 12J): ruvB (B2UFL1; by sequence model)
- Raspberry bushy dwarf virus (isolate Malling Jewel raspberry/R15) (RBDV): (Q05983)
- Reovirus type 1 (strain Lang) (T1L) (Mammalian orthoreovirus 1): L3 (Q9WAB2; by similarity)
- Reovirus type 2 (strain D5/Jones) (T2J) (Mammalian orthoreovirus 2): (Q9WAB1; by similarity)
- Rhinolophus ferrumequinum (Greater horseshoe bat): CFTR (Q2IBB3; physiological direction left-to-right; by similarity)
- Rhipicephalus appendiculatus (Brown ear tick): ku70 (Q26228)
- Rhizobium etli (strain ATCC 51251 / DSM 11541 / JCM 21823 / NBRC 15573 / CFN 42): ruvB (Q2K4J8; by sequence model)
- Rhizobium etli (strain CIAT 652): ruvB (B3PYZ5; by sequence model)
- Rhizobium johnstonii (strain DSM 114642 / LMG 32736 / 3841) (Rhizobium leguminosarum bv. viciae): ruvB (Q1MC52; by sequence model)
- Rhizobium leguminosarum bv. trifolii (strain WSM2304): ruvB (B5ZP80; by sequence model)
- Rhizobium leguminosarum bv. viciae: fixI (O33533)
- Rhizobium meliloti (strain 1021) (Ensifer meliloti) (Sinorhizobium meliloti): fixI (P18398); ruvB (Q92M92; by sequence model)
- Rhizobium rhizogenes (Agrobacterium rhizogenes): virD4 (P13464; physiological direction left-to-right; by similarity)
- Rhizorhabdus wittichii (strain DSM 6014 / CCUG 31198 / JCM 15750 / NBRC 105917 / EY 4224 / RW1) (Sphingomonas wittichii): ruvB (A5V881; by sequence model)
- Rhodococcus erythropolis (strain PR4 / NBRC 100887): ruvB (C0ZZ48; by sequence model)
- Rhodococcus jostii (strain RHA1): ruvB (Q0S1C6; by sequence model)
- Rhodococcus opacus (strain B4): ruvB (C1B4D1; by sequence model)
- Rhodopirellula baltica (strain DSM 10527 / NCIMB 13988 / SH1): rho (Q7UGV0; by sequence model); ruvB (Q7UPG4; by sequence model)
- Rhodopseudomonas palustris (strain ATCC BAA-98 / CGA009): ruvB (P61536; by sequence model)
- Rhodopseudomonas palustris (strain BisA53): ruvB (Q07H98; by sequence model)
- Rhodopseudomonas palustris (strain BisB18): ruvB (Q20X11; by sequence model)
- Rhodopseudomonas palustris (strain BisB5): ruvB (Q130V3; by sequence model)
- Rhodopseudomonas palustris (strain HaA2): ruvB (Q2IS53; by sequence model)
- Rhodopseudomonas palustris (strain TIE-1): ruvB (B3QHS4; by sequence model)
- Rhodospirillum centenum (strain ATCC 51521 / SW): ruvB (B6ITI4; by sequence model)
- Rhodospirillum rubrum (strain ATCC 11170 / ATH 1.1.1 / DSM 467 / LMG 4362 / NCIMB 8255 / S1): priA (P05445; by sequence model); ruvB (Q2RVF5; by sequence model)
- Rhodothermus marinus (Rhodothermus obamensis): dnaB (O30477; by similarity)
- Rickettsia africae (strain ESF-5): ruvB (C3PNA6; by sequence model)
- Rickettsia akari (strain Hartford): ruvB (A8GN97; by sequence model)
- Rickettsia bellii (strain OSU 85-389): ruvB (A8GWC4; by sequence model)
- Rickettsia bellii (strain RML369-C): ruvB (Q1RHZ9; by sequence model); dnaB (Q1RI04; by similarity); priA (Q1RI08; by sequence model); mfd (Q1RI82; by sequence model); rho (Q1RIJ6; by sequence model); uvrD (Q1RIP8)
- Rickettsia canadensis (strain McKiel): ruvB (A8EZ44; by sequence model)
- Rickettsia conorii (strain ATCC VR-613 / Malish 7): mfd (Q92H58; by sequence model); dnaB (Q92HG8; by similarity); priA (Q92HH1; by sequence model); rho (Q92HL2; by sequence model); uvrD (Q92HZ6); ruvB (Q92I87; by sequence model)
- Rickettsia felis (strain ATCC VR-1525 / URRWXCal2) (Rickettsia azadi): dnaB (Q4UL62; by similarity); priA (Q4UL64; by sequence model); rho (Q4ULF7; by sequence model); uvrD (Q4ULN5); ruvB (Q4ULW6; by sequence model); mfd (Q4UMJ0; by sequence model)
- Rickettsia massiliae (strain Mtu5): ruvB (A8F1F7; by sequence model)
- Rickettsia peacockii (strain Rustic): ruvB (C4K2D4; by sequence model)
- Rickettsia prowazekii (strain Madrid E): mfd (O05955; by sequence model); dnaB (Q9ZD08; by similarity); priA (Q9ZD10; by sequence model); rho (Q9ZD24; by sequence model); uvrD (Q9ZD95); ruvB (Q9ZDE5; by sequence model)
- Rickettsia rickettsii (strain Sheila Smith): ruvB (A8GRW7; by sequence model)
- Rickettsia typhi (strain ATCC VR-144 / Wilmington): dnaB (Q68WJ2; by similarity); priA (Q68WJ4; by sequence model); rho (Q68WL0; by sequence model); uvrD (Q68WT1); ruvB (Q68WZ0; by sequence model); mfd (Q9AKD5; by sequence model)
- Rippkaea orientalis (strain PCC 8801 / RF-1) (Cyanothece sp. (strain PCC 8801)): ruvB (B7K1K0; by sequence model); kaiC (Q8VL13; by sequence model)
- Rocio virus (ROCV): (Q32ZD4; by similarity)
- Roseiflexus castenholzii (strain DSM 13941 / HLO8): ruvB (A7NNH1; by sequence model)
- Roseiflexus sp. (strain RS-1): ruvB (A5UVZ9; by sequence model)
- Roseobacter denitrificans (strain ATCC 33942 / OCh 114) (Erythrobacter sp. (strain OCh 114)) (Roseobacter denitrificans): ruvB (Q168A2; by sequence model)
- Ross river virus (strain NB5092) (RRV): (P13887; by similarity)
- Ross river virus (strain T48) (RRV): (P13888; by similarity)
- Rubella virus (RUBV): NSP (G3M8F4; by similarity)
- Rubella virus (strain BRD1) (RUBV): (Q6X2U4; by similarity)
- Rubella virus (strain BRDII) (RUBV): (Q6X2U2; by similarity)
- Rubella virus (strain Cendehill) (RUBV): (Q9J6K9; by similarity)
- Rubella virus (strain M33) (RUBV): (Q86500)
- Rubella virus (strain RA27/3 vaccine) (RUBV): (O40955; by similarity)
- Rubella virus (strain RN-UK86) (RUBV): (Q8BCR0; by similarity)
- Rubella virus (strain TO-336 vaccine) (RUBV): (Q99IE7; by similarity)
- Rubella virus (strain TO-336) (RUBV): (Q99IE5; by similarity)
- Rubella virus (strain Therien) (RUBV): (P13889; by similarity)
- Rubrobacter xylanophilus (strain DSM 9941 / JCM 11954 / NBRC 16129 / PRD-1): ruvB (Q1AWE0; by sequence model)
- Ruegeria pomeroyi (strain ATCC 700808 / DSM 15171 / DSS-3) (Silicibacter pomeroyi): ruvB (Q5LNT8; by sequence model)
- Ruegeria sp. (strain TM1040) (Silicibacter sp.): ruvB (Q1GE13; by sequence model)
- Ruminiclostridium cellulolyticum (strain ATCC 35319 / DSM 5812 / JCM 6584 / H10) (Clostridium cellulolyticum): addA (B8I2Y2; by sequence model)
- Saccharolobus islandicus (strain L.S.2.15 / Lassen #1) (Sulfolobus islandicus): LS215_1772 (C3MQV5; by sequence model); pan (C3MRF1; physiological direction left-to-right; by sequence model)
- Saccharolobus islandicus (strain M.14.25 / Kamchatka #1) (Sulfolobus islandicus): M1425_1644 (C3MWU3; by sequence model); pan (C3MY47; physiological direction left-to-right; by sequence model)
- Saccharolobus islandicus (strain M.16.27) (Sulfolobus islandicus): pan (C3MZI6; physiological direction left-to-right; by sequence model); M1627_1760 (C3N6L0; by sequence model)
- Saccharolobus islandicus (strain M.16.4 / Kamchatka #3) (Sulfolobus islandicus): M164_1691 (C4KI81; by sequence model); pan (C4KIR6; physiological direction left-to-right; by sequence model)
- Saccharolobus islandicus (strain Y.G.57.14 / Yellowstone #1) (Sulfolobus islandicus): YG5714_1736 (C3N6Z8; by sequence model); pan (C3N7K8; physiological direction left-to-right; by sequence model)
- Saccharolobus islandicus (strain Y.N.15.51 / Yellowstone #2) (Sulfolobus islandicus): pan (C3NFW6; physiological direction left-to-right; by sequence model); YN1551_1167 (C3NGL3; by sequence model)
- Saccharolobus shibatae (strain ATCC 51178 / DSM 5389 / JCM 8931 / NBRC 15437 / B12) (Sulfolobus shibatae): rgy (P74759; by sequence model)
- Saccharomyces bayanus (Yeast) (Saccharomyces uvarum x Saccharomyces eubayanus): ACT1 (P60011; by similarity)
- Saccharomyces cerevisiae (Baker's yeast): SSC1 (P0CS91; by similarity)
- Saccharomyces cerevisiae (strain AWRI1631) (Baker's yeast): RDH54 (B5VE38; by similarity)
- Saccharomyces cerevisiae (strain JAY291) (Baker's yeast): RDH54 (C7GQI8; by similarity)
- Saccharomyces cerevisiae (strain RM11-1a) (Baker's yeast): RDH54 (B3LN76; by similarity)
- Saccharomyces cerevisiae (strain YJM789) (Baker's yeast): RDH54 (A6ZL17; by similarity); MAK5 (A6ZL85); PRP5 (A6ZLH6); PIF1 (A6ZM04; by sequence model); DBP5 (A6ZNQ1); DED1 (A6ZP47); DBP4 (A6ZPU3); TIF1 (A6ZQJ1); DBP2 (A6ZRX0); DBP6 (A6ZSB3); RRP3 (A6ZSX1; by similarity); DBP8 (A6ZT77); ROK1 (A6ZU15); INO80 (A6ZU34; by similarity); DBP3 (A6ZUA1); MRH4 (A6ZUB2); MPH1 (A6ZVS0; by similarity); DBP1 (A6ZWD3); CHL1 (A6ZWN8; by similarity); DHH1 (A6ZXG9); SUB2 (A6ZXP4); DBP10 (A6ZXU0); FAL1 (A6ZXY5); DBP7 (A6ZZY8); DRS1 (A7A0P8); DBP9 (A7A1G0); SPB4 (A7A237; by similarity)
- Saccharomyces paradoxus (Yeast) (Saccharomyces douglasii): SUV3 (O74727)
- Saccharophagus degradans (strain 2-40 / ATCC 43961 / DSM 17024): ruvB (Q21HN6; by sequence model)
- Saccharopolyspora erythraea (strain ATCC 11635 / DSM 40517 / JCM 4748 / NBRC 13426 / NCIMB 8594 / NRRL 2338): ruvB (A4FBA8; by sequence model)
- Saccoglossus kowalevskii (Acorn worm): (O18499; by similarity); (O18500; by similarity)
- Saffold virus (SafV) (Human TMEV-like virus-Saffold): (C0MHL9; curator inference)
- Sagiyama virus (SAGV): (Q9JGL0; by similarity)
- Saguinus oedipus (Cotton-top tamarin) (Oedipomidas oedipus): HSPA8 (Q71U34; by similarity)
- Saimiri boliviensis boliviensis (Bolivian squirrel monkey): CFTR (Q09YH0; physiological direction left-to-right; by similarity)
- Salinibacter ruber (strain DSM 13855 / M31): ruvB (Q2S3F9; by sequence model)
- Salinispora arenicola (strain CNS-205): ruvB (A8LXW9; by sequence model)
- Salinispora tropica (strain ATCC BAA-916 / DSM 44818 / JCM 13857 / NBRC 105044 / CNB-440): ruvB (A4X5X3; by sequence model)
- Salivirus A (isolate Human/Nigeria/NG-J1/2007) (SV-A): (C5MSH2; by similarity)
- Salmo salar (Atlantic salmon): eif4a3 (B5DG42; by similarity); actb (O42161; by similarity)
- Salmonella agona (strain SL483): rhlB (B5EZ40; by sequence model); ruvB (B5F3J7; by sequence model)
- Salmonella arizonae (strain ATCC BAA-731 / CDC346-86 / RSK2980): rhlB (A9MJ29; by sequence model); ruvB (A9MND7; by sequence model)
- Salmonella choleraesuis (strain SC-B67): rhlB (Q57HT6; by sequence model); ravA (Q57HW4; by sequence model); ruvB (Q57NA3; by sequence model); dinG (Q57RD7; by sequence model)
- Salmonella dublin (strain CT_02021853): ravA (B5FN49; by sequence model); rhlB (B5FN74; by sequence model); ruvB (B5FSN8; by sequence model)
- Salmonella enteritidis PT4 (strain P125109): ravA (B5QVE6; by sequence model); rhlB (B5QVH2; by sequence model)
- Salmonella gallinarum (strain 287/91 / NCTC 13346): rhlB (B5RFS3; by sequence model); ravA (B5RFU9; by sequence model)
- Salmonella heidelberg (strain SL476): ruvB (B4T7Z2; by sequence model); ravA (B4TAY8; by sequence model); rhlB (B4TB13; by sequence model)
- Salmonella newport (strain SL254): ruvB (B4SVE4; by sequence model); ravA (B4SYE7; by sequence model); rhlB (B4SZ26; by sequence model)
- Salmonella paratyphi A (strain AKU_12601): ruvB (B5BH61; by sequence model); ravA (B5BIQ0; by sequence model); rhlB (B5BIS9; by sequence model)
- Salmonella paratyphi A (strain ATCC 9150 / SARB42): dinG (Q5PG19; by sequence model); ruvB (Q5PIA7; by sequence model); ravA (Q5PJX8; by sequence model)
- Salmonella paratyphi B (strain ATCC BAA-1250 / SPB7): ruvB (A9MUX4; by sequence model); ravA (A9MXC3; by sequence model); rhlB (A9MXF3; by sequence model)

Enzyme classification: EC 3.6.4.10, non-chaperonin molecular chaperone ATPase; EC 3.6.4.12, DNA helicase; EC 3.6.4.13, RNA helicase; EC 3.6.4.6, vesicle-fusing ATPase; EC 3.6.4.7, peroxisome-assembly ATPase; EC 5.6.2.3, DNA 5'-3' helicase; EC 5.6.2.4, DNA 3'-5' helicase; EC 5.6.2.5, RNA 5'-3' helicase; EC 5.6.2.6, RNA 3'-5' helicase
Gene Ontology function: GO:0016887 ATP hydrolysis activity
Cross-references: EcoCyc ATPASE-RXN; MetaCyc ATPASE-RXN; KEGG R00086
Comment: Possibly: RHEA:13065 part of RHEA:20988
Rhea entry RHEA:13065. (part 6 of 7)
